Pathway figure: Cerebral nitric oxide represses choroid plexus NFKB-dependent gateway activity for leukocyte trafficking
Paper: Cerebral nitric oxide represses choroid plexus NFκB-dependent gateway activity for leukocyte trafficking. Kuti Baruch, et al. EMBO J. 2015 Jul 2;34(13):1816-1828. PMC4516433, F5
Automatic matches of the figure's words to Homo sapiens gene names (unchecked): TRAF2, IK, ICAM1, CCL2, CXCL10, IFNG
Automatic matches of the figure's words to Mus musculus gene names (unchecked): Traf2, Ik, Ccl2, Cxcl10, Ifng

Caption: Proposed model for CP gateway dysfunction for leukocyte trafficking following cerebroventricular nitric oxide elevationSchematic illustration of the intracellular cascade of events at the CP compartment, following stimulation with TNFα, in physiology, and under pathological conditions of chronic exposure to nitric oxide. (1) In the steady state, the CP senses CSF-borne danger/pro-inflammatory signals, derived from the brain parenchyma. TNFα, as a particular example of those signals, is sensed by the CP via the TNFα receptor (TNF-R). (2) Upon TNFα stimulation, TNF-R signaling cascade is funneled, through the NFκB pathway, into translocation of the p65 subunit to the nucleus, which initiates a cellular response involving the upregulation of IFNγ-R on the CP epithelium, leukocyte trafficking determinant expression, and disruption of the epithelial tight junctions. (3) IFNγ, secreted by CP stromal Th1 cells, acts in synergy with the NFκB signaling pathway, in inducing the expression of specific leukocyte trafficking molecules such as ICAM-1, CCL2, and CXCL10. Together, these events support CP-mediated leukocyte entry to the CNS. (4) Under neuroinflammatory conditions, which involve cerebroventricular elevation of nitric oxide levels and its accumulation at the CP, nitrosative modifications of the NFκB complex prevent its nuclear translocation following TNFα stimulation.
